Curated chemical-gene interactions, Comparative Toxicogenomics Database
Organism: Rattus norvegicus

The compound results in decreased expression of mRNA:
- Nppa (PMID 20811386)

Interactions in context:
- the compound inhibits the reaction [Sodium Chloride results in decreased expression of ATP2A2 mRNA] (PMID 17325658)
- the compound inhibits the reaction [Sodium Chloride results in increased expression of NPPA mRNA] (PMID 17325658)

Effects on cell and tissue processes:
- the compound inhibits the reaction [Sodium Chloride results in increased apoptotic process], in Heart (PMID 17325658)
- the compound results in decreased apoptotic process, in Myocytes, Cardiac (PMID 17325658)
- the compound results in increased regulation of blood pressure, in Cardiovascular System (PMID 16242524)
- the compound results in decreased regulation of heart rate, in Heart (PMID 16242524)
- the compound inhibits the reaction [Sodium Chloride results in increased regulation of organ growth], in Heart (PMID 17325658)

Compound: Simendan (MeSH D000077464)
